Smok2b (MGI:MGI:3037705)
Organism: Mus musculus
Type: Gene Ontology causal activity model

Annotated activities:
- Smok2b acts causally upstream of or within protein phosphorylation (occurs in sperm) [PMID 10647005]
- Smok2b has protein kinase activity; occurs in sperm [PMID 10647005]